Caption: BPA degradation pathway showing intermediates identified by LC-MS analysis
Paper: Ecofriendly algal extracellular polymeric substance-based nanobiocomposite for photodegradation of bisphenol A. Bikramjit Bhattacharya, et al. iScience. 2025 Dec 19;28(12). PMC12702224, F5
Pathway figure: Ecofriendly algal extracellular polymeric substance-based nanobiocomposite for photodegradation of bisphenol A
